Data on one enzyme class from the literature (BRENDA)

Natural substrates and products:
- the enzyme is specifically present in different plant species that produce benzo[c]phenanthridine alkaloids in culture; Eschscholzia californica, Eschscholzia lobbii, Chelidonium majus, Fumaria parviflora, Dicentra cucullaria [Tanahashi 1990]
- protopine + [reduced NADPH-hemoprotein reductase] + O2 => 6-hydroxyprotopine + [oxidized NADPH-hemoprotein reductase] + H2O (hydroxylation of protopine by protopine 6-hydroxylase produces the unstable intermediate 6-hydroxyprotopine that spontaneously rearranges to form dihydrosanguinarine); Papaver somniferum [Beaudoin 2013]

Substrates and products:
- no activity with protopine-N-oxide, reticuline, scoulerine, and N-methyl stylopine; Eschscholzia californica [Takemura 2013]
- 13-oxoprotopine + [reduced NADPH-hemoprotein reductase] + O2 -> ?; Eschscholzia californica [Takemura 2013]
- allocryptopine + [reduced NADPH-hemoprotein reductase] + O2 -> 6-hydroxyallocryptopine + [oxidized NADPH-hemoprotein reductase] + H2O; Eschscholzia californica [Takemura 2013]
- corycavine + [reduced NADPH-hemoprotein reductase] + O2 -> corynoloxine + [oxidized NADPH-hemoprotein reductase] + H2O; Eschscholzia californica [Takemura 2013]
- protopine + [reduced NADPH-hemoprotein reductase] + O2 -> 6-hydroxyprotopine + [oxidized NADPH-hemoprotein reductase] + H2O (i.e. dihydrosanguinarine); Eschscholzia californica [Takemura 2013]
- protopine + [reduced NADPH-hemoprotein reductase] + O2 -> dihydrosanguinarine + [oxidized NADPH-hemoprotein reductase] + H2O; Eschscholzia californica, Eschscholzia lobbii, Chelidonium majus, Fumaria parviflora, Dicentra cucullaria [Tanahashi 1990]

Cofactors:
- cytochrome P450 (the enzyme is linked to cytochrome P-450); Eschscholzia californica [Tanahashi 1990]

Inhibitors (-):
- CO; Eschscholzia californica [Tanahashi 1990]
- cytochrome c; Eschscholzia californica [Tanahashi 1990]
- ketoconazole; Eschscholzia californica [Tanahashi 1990]
- ketoconazole (less than 2% activity at 0.025 mM); Eschscholzia californica [Takemura 2013]
- Metyrapone; Eschscholzia californica [Tanahashi 1990]
- Prochloraz; Eschscholzia californica [Tanahashi 1990]

KM:
- 0.002 mM for protopine; Eschscholzia californica [Tanahashi 1990]
- 0.00645 mM for 6-hydroxyprotopine (in 50 mM HEPES/NaOH (pH 7.6), at 30°C); Eschscholzia californica [Takemura 2013]
- 0.0087 mM for 6-hydroxyallocryptopine (in 50 mM HEPES/NaOH (pH 7.6), at 30°C); Eschscholzia californica [Takemura 2013]

Function:
- metabolism (the enzyme is involved in the benzylisoquinoline alkaloid pathway); Papaver somniferum [Verma 2014]

Expression:
- up-regulated (when culture filtrate of the endophytic fungus Tichoderma harzanium is employed along with 0.050 mM shikimate on embryogenic cell suspensions of latex-less Papaver somniferum a 8-9fold increase in protopine 6-hydroxylase transcripts is observed); Papaver somniferum [Verma 2014]

Localisation:
- microsome; Eschscholzia lobbii, Chelidonium majus, Fumaria parviflora, Dicentra cucullaria, Eschscholzia californica [Tanahashi 1990, Takemura 2013]
- microsome (membrane-bound); Eschscholzia californica [Tanahashi 1990]

Source tissue:
- cell suspension culture (weak activity in non-elicited cells, higher activity in elicited cells); Eschscholzia californica, Eschscholzia lobbii, Chelidonium majus, Fumaria parviflora, Dicentra cucullaria [Tanahashi 1990]

pH optimum:
- 7.5; Eschscholzia californica [Tanahashi 1990]

pH range:
- 6.3-8.5 (pH 6.3: about 35% of maximal activity, pH 8.5: about 40% of maximal activity); Eschscholzia californica [Tanahashi 1990]

Temperature optimum:
- 30 °C; Eschscholzia californica [Tanahashi 1990]

Temperature range:
- 10-40 °C (about 50% of maximal activity at 10°C and 40°C); Eschscholzia californica [Tanahashi 1990]

Cloning:
- expressed in Saccharomyces cerevisiae; Eschscholzia californica [Takemura 2013]

Enzyme: EC 1.14.14.98: protopine 6-monooxygenase.
KEGG pathways: Biosynthesis of secondary metabolites; Isoquinoline alkaloid biosynthesis
MetaCyc pathways: sanguinarine and macarpine biosynthesis
Protein:
- Chelidonium majus, Dicentra cucullaria, Eschscholzia lobbii, Fumaria parviflora [Tanahashi 1990]
- elicited and non-elicited cells; no activity in Berberis stolonifera, no activity in Catharanthus roseus [Tanahashi 1990]
- opium poppy; Papaver somniferum [Beaudoin 2013]
- strain AST, strain BB, strain ROT; Eschscholzia californica [Tanahashi 1990]
- CYP82N2v2 (F2Z9C1) (california poppy); Eschscholzia californica [Takemura 2013]
- CYP82N3 (L7X0L7); Papaver somniferum [Verma 2014]
Names used:
- CYP82N2v2; Eschscholzia californica [Takemura 2013]
- CYP82N3; Papaver somniferum [Beaudoin 2013]
- P6H; Papaver somniferum, Eschscholzia californica [Beaudoin 2013, Takemura 2013, Verma 2014]
- protopine 6-hydroxylase; Papaver somniferum, Eschscholzia californica [Beaudoin 2013, Takemura 2013, Verma 2014]

References:
[Tanahashi 1990] Tanahashi, T.; Zenk, M.H. Elicitor induction and characterization of microsomal protopine-6-hydroxylase, the central enzyme in benzophenanthridine alkaloid biosynthesis (1990), Phytochemistry, 29, 1113-1122.
[Beaudoin 2013] Beaudoin, G.; Facchini, P. Isolation and characterization of a cDNA encoding (S)-cis-N-methylstylopine 14-hydroxylase from opium poppy, a key enzyme in sanguinarine biosynthesis (2013), Biochem. Biophys. Res. Commun., 431, 597-603.
[Takemura 2013] Takemura, T.; Ikezawa, N.; Iwasa, K.; Sato, F. Molecular cloning and characterization of a cytochrome P450 in sanguinarine biosynthesis from Eschscholzia californica cells (2013), Phytochemistry, 91, 100-108.
[Verma 2014] Verma, P.; Khan, S.A.; Mathur, A.K.; Ghosh, S.; Shanker, K.; Kalra, A. Improved sanguinarine production via biotic and abiotic elicitations and precursor feeding in cell suspensions of latex-less variety of Papaver somniferum with their gene expression studies and upscaling in bioreactor (2014), Protoplasma, 251, 1359-1371 .